pathway: Experimental Subsystems (part 1 of 2)

ModelSEED model template for microbial. Each reaction is followed by the functional roles that bring it into a model.

H2O + PPi => 2 Phosphate + H+ (rxn00001; conditional)
  requires: Inorganic pyrophospatase PpaX OR Manganese-dependent inorganic pyrophosphatase (EC 3.6.1.1) OR Inorganic pyrophosphatase (EC 3.6.1.1)
NADPH + O2 + 2 N-(omega)-Hydroxyarginine <=> NADP + 5 H+ + 2 Citrulline + 2 NO (rxn00082; conditional)
  requires: Nitric oxide synthase oxygenase (EC 1.-.-.-)
D-glucose-6-phosphate <=> D-fructose-6-phosphate (rxn00558; conditional)
  requires: Glucose-6-phosphate isomerase, archaeal II (EC 5.3.1.9) OR Glucose-6-phosphate isomerase (EC 5.3.1.9)
ATP + Sedoheptulose7-phosphate <=> ADP + H+ + Sedoheptulose 1,7-bisphosphate (rxn01343; conditional)
  requires: 6-phosphofructokinase (EC 2.7.1.11)
Succinylbenzoyl-CoA => CoA + 1-4-Dihydroxy-2-naphthoate (rxn02898; conditional)
  requires: Naphthoate synthase (EC 4.1.3.36)
H+ + 1-4-Dihydroxy-2-naphthoate + Farnesylfarnesylgeraniol => CO2 + PPi + 2-Demethylmenaquinol 8 (rxn08333; conditional)
  requires: 1,4-dihydroxy-2-naphthoate octaprenyltransferase (EC 2.5.1.74)
Fumarate + 2-Demethylmenaquinol 8 <=> Succinate + 2-Demethylmenaquinone 8 (rxn08528; conditional)
  requires: Succinate dehydrogenase flavoprotein subunit (EC 1.3.99.1) OR (Fumarate reductase flavoprotein subunit (EC 1.3.99.1) AND Fumarate reductase subunit D AND Succinate dehydrogenase hydrophobic membrane anchor protein AND Succinate dehydrogenase cytochrome b558 subunit AND Succinate dehydrogenase cytochrome b-556 subunit AND Fumarate reductase subunit C) OR (Succinate dehydrogenase flavoprotein subunit (EC 1.3.99.1) AND Succinate dehydrogenase iron-sulfur protein (EC 1.3.99.1))
4a-Hydroxytetrahydrobiopterin <=> H2O + Dihydrobiopterin (rxn03236; conditional)
  requires: Pterin-4-alpha-carbinolamine dehydratase (EC 4.2.1.96)
NAD + Homoisocitrate <=> NADH + H+ + Oxaloglutarate (rxn03324; conditional)
  requires: Homoisocitrate dehydrogenase (EC 1.1.1.87) OR homoisocitrate dehydrogenase (EC 1.1.1.87)
H+ + Oxaloglutarate => CO2 + 2-Oxoadipate (rxn01420; conditional)
  requires: Homoisocitrate dehydrogenase (EC 1.1.1.87) OR homoisocitrate dehydrogenase (EC 1.1.1.87)
L-2-Aminoadipate => N2-Acetyl-L-aminoadipate (rxn04656; conditional)
  requires: Lysine biosynthesis protein LysX
ATP + N2-Acetyl-L-aminoadipate <=> ADP + N2-Acetyl-L-aminoadipyl-delta-phosphate (rxn04657; conditional)
  requires: Acetylaminoadipate kinase (EC 2.7.2.-)
NADPH + H+ + N2-Acetyl-L-aminoadipyl-delta-phosphate => NADP + Phosphate + N2-Acetyl-L-aminoadipate semialdehyde (rxn04658; conditional)
  requires: N-acetyl-gamma-aminoadipyl-phosphate reductase (EC 1.2.1.-)
L-Glutamate + N2-Acetyl-L-aminoadipate semialdehyde <=> 2-Oxoglutarate + N2-Acetyl-L-lysine (rxn04659; conditional)
  requires: N-acetyl-lysine aminotransferase (EC 2.6.1.-)
H2O + N2-Acetyl-L-lysine <=> Acetate + L-Lysine (rxn04660; conditional)
  requires: N-acetyl-lysine deacetylase (EC 3.5.1.-)
L-Lysine [inside] + H+ [outside] <=> L-Lysine [outside] + H+ [inside] (rxn05305; conditional)
  requires: Transporter, LysE family
Isopentenyldiphosphate + Geranylgeranyl diphosphate => PPi + pendp (rxn05287; conditional)
  requires: Octaprenyl diphosphate synthase (EC 2.5.1.90) OR Solanesyl diphosphate synthase (EC 2.5.1.11) OR Heptaprenyl diphosphate synthase component II (EC 2.5.1.30) OR Heptaprenyl diphosphate synthase component I (EC 2.5.1.30)
Isopentenyldiphosphate + pendp => PPi + all-trans-Hexaprenyl diphosphate (rxn03892; conditional)
  requires: Octaprenyl diphosphate synthase (EC 2.5.1.90) OR Solanesyl diphosphate synthase (EC 2.5.1.11) OR Heptaprenyl diphosphate synthase component II (EC 2.5.1.30) OR Heptaprenyl diphosphate synthase component I (EC 2.5.1.30)
Isopentenyldiphosphate + all-trans-Hexaprenyl diphosphate => PPi + all-trans-Heptaprenyl diphosphate (rxn03891; conditional)
  requires: Octaprenyl diphosphate synthase (EC 2.5.1.90) OR Solanesyl diphosphate synthase (EC 2.5.1.11) OR (Heptaprenyl diphosphate synthase component I (EC 2.5.1.30) AND Heptaprenyl diphosphate synthase component II (EC 2.5.1.30))
NADH + 2-C-methyl-D-erythritol2-4-cyclodiphosphate => H2O + NAD + 1-Hydroxy-2-methyl-2-butenyl 4-diphosphate (rxn05293; conditional)
  requires: 1-hydroxy-2-methyl-2-(E)-butenyl 4-diphosphate synthase (EC 1.17.7.1)
2-Methylbutyryl-CoA + ACP <=> CoA + H+ + 2-methylbutyryl-ACP (rxn05358; conditional)
  requires: Malonyl CoA-acyl carrier protein transacylase (EC 2.3.1.39)
Malonyl-acyl-carrierprotein- + 2-methylbutyryl-ACP => CO2 + ACP + 4-methyl-3-oxo-hexanoyl-ACP (rxn05359; conditional)
  requires: 3-oxoacyl-[acyl-carrier-protein] synthase, KASII (EC 2.3.1.41) AND 3-oxoacyl-[acyl-carrier-protein] synthase, KASIII (EC 2.3.1.41)
NADPH + H+ + 4-methyl-3-oxo-hexanoyl-ACP <=> NADP + 4-methyl-3-hydroxy-hexanoyl-ACP (rxn05360; conditional)
  requires: 3-oxoacyl-[acyl-carrier protein] reductase (EC 1.1.1.100)
Malonyl-acyl-carrierprotein- + 4-methyl-hexanoyl-ACP => CO2 + ACP + 6-methyl-3-oxo-octanoyl-ACP (rxn05363; conditional)
  requires: 3-oxoacyl-[acyl-carrier-protein] synthase, KASII (EC 2.3.1.41) AND 3-oxoacyl-[acyl-carrier-protein] synthase, KASIII (EC 2.3.1.41)
NADPH + H+ + 6-methyl-3-oxo-octanoyl-ACP <=> NADP + 6-methyl-3-hydroxy-octanoyl-ACP (rxn05364; conditional)
  requires: 3-oxoacyl-[acyl-carrier protein] reductase (EC 1.1.1.100)
Malonyl-acyl-carrierprotein- + 6-methyl-octanoyl-ACP => CO2 + ACP + 8-methyl-3-oxo-decanoyl-ACP (rxn05367; conditional)
  requires: 3-oxoacyl-[acyl-carrier-protein] synthase, KASII (EC 2.3.1.41) AND 3-oxoacyl-[acyl-carrier-protein] synthase, KASIII (EC 2.3.1.41)
NADPH + H+ + 8-methyl-3-oxo-decanoyl-ACP <=> NADP + 8-methyl-3-hydroxy-decanoyl-ACP (rxn05368; conditional)
  requires: 3-oxoacyl-[acyl-carrier protein] reductase (EC 1.1.1.100)
Malonyl-acyl-carrierprotein- + 8-methyl-decanoyl-ACP => CO2 + ACP + 10-methyl-3-oxo-dodecanoyl-ACP (rxn05371; conditional)
  requires: 3-oxoacyl-[acyl-carrier-protein] synthase, KASII (EC 2.3.1.41) AND 3-oxoacyl-[acyl-carrier-protein] synthase, KASIII (EC 2.3.1.41)
NADPH + H+ + 10-methyl-3-oxo-dodecanoyl-ACP <=> NADP + 10-methyl-3-hydroxy-dodecanoyl-ACP (rxn05372; conditional)
  requires: 3-oxoacyl-[acyl-carrier protein] reductase (EC 1.1.1.100)
Malonyl-acyl-carrierprotein- + 10-methyl-dodecanoyl-ACP => CO2 + ACP + 12-methyl-3-oxo-tetra-decanoyl-ACP (rxn05375; conditional)
  requires: 3-oxoacyl-[acyl-carrier-protein] synthase, KASII (EC 2.3.1.41) AND 3-oxoacyl-[acyl-carrier-protein] synthase, KASIII (EC 2.3.1.41)
NADPH + H+ + 12-methyl-3-oxo-tetra-decanoyl-ACP <=> NADP + 12-methyl-3-hydroxy-tetra-decanoyl-ACP (rxn05376; conditional)
  requires: 3-oxoacyl-[acyl-carrier protein] reductase (EC 1.1.1.100)
Malonyl-acyl-carrierprotein- + 12-methyl-tetra-decanoyl-ACP => CO2 + ACP + 14-methyl-3-oxo-hexa-decanoyl-ACP (rxn05379; conditional)
  requires: 3-oxoacyl-[acyl-carrier-protein] synthase, KASII (EC 2.3.1.41) AND 3-oxoacyl-[acyl-carrier-protein] synthase, KASIII (EC 2.3.1.41)
NADPH + H+ + 14-methyl-3-oxo-hexa-decanoyl-ACP <=> NADP + 14-methyl-3-hydroxy-hexa-decanoyl-ACP (rxn05380; conditional)
  requires: 3-oxoacyl-[acyl-carrier protein] reductase (EC 1.1.1.100)
Isovaleryl-CoA + ACP <=> CoA + H+ + isovaleryl-ACP (rxn05383; conditional)
  requires: Malonyl CoA-acyl carrier protein transacylase (EC 2.3.1.39)
Malonyl-acyl-carrierprotein- + isovaleryl-ACP => CO2 + ACP + 5-methyl-3-oxo-hexanoyl-ACP (rxn05384; conditional)
  requires: 3-oxoacyl-[acyl-carrier-protein] synthase, KASII (EC 2.3.1.41) AND 3-oxoacyl-[acyl-carrier-protein] synthase, KASIII (EC 2.3.1.41)
NADPH + H+ + 5-methyl-3-oxo-hexanoyl-ACP <=> NADP + 5-methyl-3-hydroxy-hexanoyl-ACP (rxn05385; conditional)
  requires: 3-oxoacyl-[acyl-carrier protein] reductase (EC 1.1.1.100)
Malonyl-acyl-carrierprotein- + 5-methyl-hexanoyl-ACP => CO2 + ACP + 7-methyl-3-oxo-octanoyl-ACP (rxn05388; conditional)
  requires: 3-oxoacyl-[acyl-carrier-protein] synthase, KASII (EC 2.3.1.41) AND 3-oxoacyl-[acyl-carrier-protein] synthase, KASIII (EC 2.3.1.41)
NADPH + H+ + 7-methyl-3-oxo-octanoyl-ACP <=> NADP + 7-methyl-3-hydroxy-octanoyl-ACP (rxn05389; conditional)
  requires: 3-oxoacyl-[acyl-carrier protein] reductase (EC 1.1.1.100)
Malonyl-acyl-carrierprotein- + 7-methyl-octanoyl-ACP => CO2 + ACP + 9-methyl-3-oxo-decanoyl-ACP (rxn05392; conditional)
  requires: 3-oxoacyl-[acyl-carrier-protein] synthase, KASII (EC 2.3.1.41) AND 3-oxoacyl-[acyl-carrier-protein] synthase, KASIII (EC 2.3.1.41)
NADPH + H+ + 9-methyl-3-oxo-decanoyl-ACP <=> NADP + 9-methyl-3-hydroxy-decanoyl-ACP (rxn05393; conditional)
  requires: 3-oxoacyl-[acyl-carrier protein] reductase (EC 1.1.1.100)
Malonyl-acyl-carrierprotein- + 9-methyl-decanoyl-ACP => CO2 + ACP + 11-methyl-3-oxo-dodecanoyl-ACP (rxn05396; conditional)
  requires: 3-oxoacyl-[acyl-carrier-protein] synthase, KASII (EC 2.3.1.41) AND 3-oxoacyl-[acyl-carrier-protein] synthase, KASIII (EC 2.3.1.41)
NADPH + H+ + 11-methyl-3-oxo-dodecanoyl-ACP <=> NADP + 11-methyl-3-hydroxy-dodecanoyl-ACP (rxn05397; conditional)
  requires: 3-oxoacyl-[acyl-carrier protein] reductase (EC 1.1.1.100)
Malonyl-acyl-carrierprotein- + 11-methyl-dodecanoyl-ACP => CO2 + ACP + 13-methyl-3-oxo-tetra-decanoyl-ACP (rxn05400; conditional)
  requires: 3-oxoacyl-[acyl-carrier-protein] synthase, KASII (EC 2.3.1.41) AND 3-oxoacyl-[acyl-carrier-protein] synthase, KASIII (EC 2.3.1.41)
NADPH + H+ + 13-methyl-3-oxo-tetra-decanoyl-ACP <=> NADP + 13-methyl-3-hydroxy-tetra-decanoyl-ACP (rxn05401; conditional)
  requires: 3-oxoacyl-[acyl-carrier protein] reductase (EC 1.1.1.100)
Malonyl-acyl-carrierprotein- + 13-methyl-tetra-decanoyl-ACP => CO2 + ACP + 15-methyl-3-oxo-hexa-decanoyl-ACP (rxn05404; conditional)
  requires: 3-oxoacyl-[acyl-carrier-protein] synthase, KASII (EC 2.3.1.41) AND 3-oxoacyl-[acyl-carrier-protein] synthase, KASIII (EC 2.3.1.41)
NADPH + H+ + 15-methyl-3-oxo-hexa-decanoyl-ACP <=> NADP + 15-methyl-3-hydroxy-hexa-decanoyl-ACP (rxn05405; conditional)
  requires: 3-oxoacyl-[acyl-carrier protein] reductase (EC 1.1.1.100)
Isobutyryl-CoA + ACP <=> CoA + H+ + isobutyryl-ACP (rxn05408; conditional)
  requires: Malonyl CoA-acyl carrier protein transacylase (EC 2.3.1.39)
Malonyl-acyl-carrierprotein- + isobutyryl-ACP => CO2 + ACP + 4-methyl-3-oxo-pentanoyl-ACP (rxn05409; conditional)
  requires: 3-oxoacyl-[acyl-carrier-protein] synthase, KASII (EC 2.3.1.41) AND 3-oxoacyl-[acyl-carrier-protein] synthase, KASIII (EC 2.3.1.41)
NADPH + H+ + 4-methyl-3-oxo-pentanoyl-ACP <=> NADP + 4-methyl-3-hydroxy-pentanoyl-ACP (rxn05410; conditional)
  requires: 3-oxoacyl-[acyl-carrier protein] reductase (EC 1.1.1.100)
Malonyl-acyl-carrierprotein- + 4-methyl-pentanoyl-ACP => CO2 + ACP + 6-methyl-3-oxo-heptanoyl-ACP (rxn05413; conditional)
  requires: 3-oxoacyl-[acyl-carrier-protein] synthase, KASII (EC 2.3.1.41) AND 3-oxoacyl-[acyl-carrier-protein] synthase, KASIII (EC 2.3.1.41)
NADPH + H+ + 6-methyl-3-oxo-heptanoyl-ACP <=> NADP + 6-methyl-3-hydroxy-heptanoyl-ACP (rxn05414; conditional)
  requires: 3-oxoacyl-[acyl-carrier protein] reductase (EC 1.1.1.100)
Malonyl-acyl-carrierprotein- + 6-methyl-heptanoyl-ACP => CO2 + ACP + 8-methyl-3-oxo-nonanoyl-ACP (rxn05417; conditional)
  requires: 3-oxoacyl-[acyl-carrier-protein] synthase, KASII (EC 2.3.1.41) AND 3-oxoacyl-[acyl-carrier-protein] synthase, KASIII (EC 2.3.1.41)
NADPH + H+ + 8-methyl-3-oxo-nonanoyl-ACP <=> NADP + 8-methyl-3-hydroxy-nonanoyl-ACP (rxn05418; conditional)
  requires: 3-oxoacyl-[acyl-carrier protein] reductase (EC 1.1.1.100)
Malonyl-acyl-carrierprotein- + 8-methyl-nonanoyl-ACP => CO2 + ACP + 10-methyl-3-oxo-undecanoyl-ACP (rxn05421; conditional)
  requires: 3-oxoacyl-[acyl-carrier-protein] synthase, KASII (EC 2.3.1.41) AND 3-oxoacyl-[acyl-carrier-protein] synthase, KASIII (EC 2.3.1.41)
NADPH + H+ + 10-methyl-3-oxo-undecanoyl-ACP <=> NADP + 10-methyl-3-hydroxy-undecanoyl-ACP (rxn05422; conditional)
  requires: 3-oxoacyl-[acyl-carrier protein] reductase (EC 1.1.1.100)
Malonyl-acyl-carrierprotein- + 10-methyl-undecanoyl-ACP => CO2 + ACP + 12-methyl-3-oxo-tridecanoyl-ACP (rxn05425; conditional)
  requires: 3-oxoacyl-[acyl-carrier-protein] synthase, KASII (EC 2.3.1.41) AND 3-oxoacyl-[acyl-carrier-protein] synthase, KASIII (EC 2.3.1.41)
NADPH + H+ + 12-methyl-3-oxo-tridecanoyl-ACP <=> NADP + 12-methyl-3-hydroxy-tridecanoyl-ACP (rxn05426; conditional)
  requires: 3-oxoacyl-[acyl-carrier protein] reductase (EC 1.1.1.100)
Malonyl-acyl-carrierprotein- + 12-methyl-tridecanoyl-ACP => CO2 + ACP + 14-methyl-3-oxo-pentadecanoyl-ACP (rxn05429; conditional)
  requires: 3-oxoacyl-[acyl-carrier-protein] synthase, KASII (EC 2.3.1.41) AND 3-oxoacyl-[acyl-carrier-protein] synthase, KASIII (EC 2.3.1.41)
NADPH + H+ + 14-methyl-3-oxo-pentadecanoyl-ACP <=> NADP + 14-methyl-3-hydroxy-pentadecanoyl-ACP (rxn05430; conditional)
  requires: 3-oxoacyl-[acyl-carrier protein] reductase (EC 1.1.1.100)
CoA + 2 H+ + 12-methyl-tetra-decanoyl-ACP <=> fa4coa + ACP (rxn05451; conditional)
  requires: Malonyl CoA-acyl carrier protein transacylase (EC 2.3.1.39)
fa4coa + 1-anteisopentadecanoyl-sn-glycerol 3-phosphate => CoA + H+ + 1,2-dianteisopentadecanoyl-sn-glycerol 3-phosphate (rxn10218; conditional)
  requires: 1-acyl-sn-glycerol-3-phosphate acyltransferase (EC 2.3.1.51)
CTP + 1,2-dianteisopentadecanoyl-sn-glycerol 3-phosphate <=> PPi + CDP-1,2-dianteisopentadecanoylglycerol (rxn10224; conditional)
  requires: Phosphatidate cytidylyltransferase (EC 2.7.7.41)
L-Serine + CDP-1,2-dianteisopentadecanoylglycerol => CMP + 2 H+ + Dianteisopentadecanoylphosphatidylserine (rxn10230; conditional)
  requires: CDP-diacylglycerol--serine O-phosphatidyltransferase (EC 2.7.8.8)
CoA + 2 H+ + 14-methyl-hexa-decanoyl-ACP <=> fa12coa + ACP (rxn05452; conditional)
  requires: Malonyl CoA-acyl carrier protein transacylase (EC 2.3.1.39)
fa12coa + 1-anteisoheptadecanoyl-sn-glycerol 3-phosphate => CoA + H+ + 1,2-dianteisoheptadecanoyl-sn-glycerol 3-phosphate (rxn10215; conditional)
  requires: 1-acyl-sn-glycerol-3-phosphate acyltransferase (EC 2.3.1.51)
CTP + 1,2-dianteisoheptadecanoyl-sn-glycerol 3-phosphate <=> PPi + CDP-1,2-dianteisoheptadecanoylglycerol (rxn10221; conditional)
  requires: Phosphatidate cytidylyltransferase (EC 2.7.7.41)
L-Serine + CDP-1,2-dianteisoheptadecanoylglycerol => CMP + 2 H+ + Dianteisoheptadecanoylphosphatidylserine (rxn10227; conditional)
  requires: CDP-diacylglycerol--serine O-phosphatidyltransferase (EC 2.7.8.8)
CoA + 2 H+ + 13-methyl-tetra-decanoyl-ACP <=> fa3coa + ACP (rxn05453; conditional)
  requires: Malonyl CoA-acyl carrier protein transacylase (EC 2.3.1.39)
fa3coa + 1-isopentadecanoyl-sn-glycerol 3-phosphate => CoA + H+ + 1,2-diisopentadecanoyl-sn-glycerol 3-phosphate (rxn10217; conditional)
  requires: 1-acyl-sn-glycerol-3-phosphate acyltransferase (EC 2.3.1.51)
CTP + 1,2-diisopentadecanoyl-sn-glycerol 3-phosphate <=> PPi + CDP-1,2-diisopentadecanoylglycerol (rxn10223; conditional)
  requires: Phosphatidate cytidylyltransferase (EC 2.7.7.41)
L-Serine + CDP-1,2-diisopentadecanoylglycerol => CMP + 2 H+ + Diisopentadecanoylphosphatidylserine (rxn10229; conditional)
  requires: CDP-diacylglycerol--serine O-phosphatidyltransferase (EC 2.7.8.8)
CoA + 2 H+ + 15-methyl-hexa-decanoyl-ACP <=> fa11coa + ACP (rxn05454; conditional)
  requires: Malonyl CoA-acyl carrier protein transacylase (EC 2.3.1.39)
fa11coa + 1-isoheptadecanoyl-sn-glycerol 3-phosphate => CoA + H+ + 1,2-diisoheptadecanoyl-sn-glycerol 3-phosphate (rxn10214; conditional)
  requires: 1-acyl-sn-glycerol-3-phosphate acyltransferase (EC 2.3.1.51)
CTP + 1,2-diisoheptadecanoyl-sn-glycerol 3-phosphate <=> PPi + CDP-1,2-diisoheptadecanoylglycerol (rxn10220; conditional)
  requires: Phosphatidate cytidylyltransferase (EC 2.7.7.41)
L-Serine + CDP-1,2-diisoheptadecanoylglycerol => CMP + 2 H+ + Diisoheptadecanoylphosphatidylserine (rxn10226; conditional)
  requires: CDP-diacylglycerol--serine O-phosphatidyltransferase (EC 2.7.8.8)
CoA + 2 H+ + 12-methyl-tridecanoyl-ACP <=> fa1coa + ACP (rxn05455; conditional)
  requires: Malonyl CoA-acyl carrier protein transacylase (EC 2.3.1.39)
fa1coa + 1-isotetradecanoyl-sn-glycerol 3-phosphate => CoA + H+ + 1,2-diisotetradecanoyl-sn-glycerol 3-phosphate (rxn10216; conditional)
  requires: 1-acyl-sn-glycerol-3-phosphate acyltransferase (EC 2.3.1.51)
CTP + 1,2-diisotetradecanoyl-sn-glycerol 3-phosphate <=> PPi + CDP-1,2-diisotetradecanoylglycerol (rxn10222; conditional)
  requires: Phosphatidate cytidylyltransferase (EC 2.7.7.41)
L-Serine + CDP-1,2-diisotetradecanoylglycerol => CMP + 2 H+ + Diisotetradecanoylphosphatidylserine (rxn10228; conditional)
  requires: CDP-diacylglycerol--serine O-phosphatidyltransferase (EC 2.7.8.8)
CoA + 2 H+ + 14-methyl-pentadecanoyl-ACP <=> fa6coa + ACP (rxn05456; conditional)
  requires: Malonyl CoA-acyl carrier protein transacylase (EC 2.3.1.39)
fa6coa + 1-isohexadecanoyl-sn-glycerol 3-phosphate => CoA + H+ + 1,2-diisohexadecanoyl-sn-glycerol 3-phosphate (rxn10219; conditional)
  requires: 1-acyl-sn-glycerol-3-phosphate acyltransferase (EC 2.3.1.51)
CTP + 1,2-diisohexadecanoyl-sn-glycerol 3-phosphate <=> PPi + CDP-1,2-diisohexadecanoylglycerol (rxn10225; conditional)
  requires: Phosphatidate cytidylyltransferase (EC 2.7.7.41)
L-Serine + CDP-1,2-diisohexadecanoylglycerol => CMP + 2 H+ + Diisohexadecanoylphosphatidylserine (rxn10231; conditional)
  requires: CDP-diacylglycerol--serine O-phosphatidyltransferase (EC 2.7.8.8)
CoA + Myristoyl-ACP <=> Myristoyl-CoA + ACP (rxn05457; conditional)
  requires: Malonyl CoA-acyl carrier protein transacylase (EC 2.3.1.39)
H+ + Myristoyl-CoA + 1-tetradecanoyl-sn-glycerol 3-phosphate => CoA + 1,2-ditetradecanoyl-sn-glycerol 3-phosphate (rxn10212; conditional)
  requires: 1-acyl-sn-glycerol-3-phosphate acyltransferase (EC 2.3.1.51)
CTP + 1,2-ditetradecanoyl-sn-glycerol 3-phosphate <=> PPi + CDP-1,2-ditetradecanoylglycerol (rxn08307; conditional)
  requires: Phosphatidate cytidylyltransferase (EC 2.7.7.41)
Glycerol-3-phosphate + CDP-1,2-ditetradecanoylglycerol <=> CMP + Phosphatidylglycerophosphate ditetradecanoyl (rxn09109; conditional)
  requires: CDP-diacylglycerol--glycerol-3-phosphate 3-phosphatidyltransferase (EC 2.7.8.5)
CoA + H+ + Octodecanoyl-ACP <=> strcoa + ACP (rxn05459; conditional)
  requires: Malonyl CoA-acyl carrier protein transacylase (EC 2.3.1.39)
H+ + strcoa + 1-octadecanoyl-sn-glycerol 3-phosphate => CoA + 1,2-dioctadecanoyl-sn-glycerol 3-phosphate (rxn10213; conditional)
  requires: 1-acyl-sn-glycerol-3-phosphate acyltransferase (EC 2.3.1.51)
CTP + 1,2-dioctadecanoyl-sn-glycerol 3-phosphate <=> PPi + CDP-1,2-dioctadecanoylglycerol (rxn08311; conditional)
  requires: Phosphatidate cytidylyltransferase (EC 2.7.7.41)
Glycerol-3-phosphate + CDP-1,2-dioctadecanoylglycerol <=> CMP + Phosphatidylglycerophosphate dioctadecanoyl (rxn09113; conditional)
  requires: CDP-diacylglycerol--glycerol-3-phosphate 3-phosphatidyltransferase (EC 2.7.8.5)
hexadecanoyl-acp + Malonyl-acyl-carrierprotein- => CO2 + ACP + 3-Oxooctodecanoyl-ACP (rxn05460; conditional)
  requires: 3-oxoacyl-[acyl-carrier-protein] synthase, KASII (EC 2.3.1.41) AND 3-oxoacyl-[acyl-carrier-protein] synthase, KASIII (EC 2.3.1.41)
NADPH + H+ + 3-Oxooctodecanoyl-ACP <=> NADP + 3-Hydroxyoctodecanoyl-ACP (rxn05461; conditional)
  requires: 3-oxoacyl-[acyl-carrier protein] reductase (EC 1.1.1.100)
Phosphoenolpyruvate [inside] + D-Mannitol [outside] <=> Pyruvate [inside] + D-mannitol, 1-(dihydrogenphosphate) [inside] (rxn05617; conditional)
  requires: PTS system, mannitol-specific IIC component (EC 2.7.1.69) AND PTS system, mannitol-specific IIB component (EC 2.7.1.69) AND Phosphoenolpyruvate-protein phosphotransferase of PTS system (EC 2.7.3.9) AND Phosphocarrier protein of PTS system AND PTS system, mannitol-specific IIA component (EC 2.7.1.69)
Pyruvate + L-Aspartate4-semialdehyde => 2 H2O + H+ + Dihydrodipicolinate (rxn01644; conditional)
  requires: Dihydrodipicolinate synthase (EC 4.2.1.52)
H+ + Dodecanoyl-ACP + 1-dodecanoyl-sn-glycerol 3-phosphate => ACP + 1,2-didodecanoyl-sn-glycerol 3-phosphate (rxn08083; conditional)
  requires: 1-acyl-sn-glycerol-3-phosphate acyltransferase (EC 2.3.1.51)
CTP + 1,2-didodecanoyl-sn-glycerol 3-phosphate <=> PPi + CDP-1,2-didodecanoylglycerol (rxn08306; conditional)
  requires: Phosphatidate cytidylyltransferase (EC 2.7.7.41)
Glycerol-3-phosphate + CDP-1,2-didodecanoylglycerol <=> CMP + Phosphatidylglycerophosphate didodecanoyl (rxn09108; conditional)
  requires: CDP-diacylglycerol--glycerol-3-phosphate 3-phosphatidyltransferase (EC 2.7.8.5)
H+ + Myristoyl-ACP + 1-tetradecanoyl-sn-glycerol 3-phosphate => ACP + 1,2-ditetradecanoyl-sn-glycerol 3-phosphate (rxn08084; conditional)
  requires: 1-acyl-sn-glycerol-3-phosphate acyltransferase (EC 2.3.1.51)
H+ + Tetradecenoyl-ACP + 1-tetradec-7-enoyl-sn-glycerol 3-phosphate => ACP + 1,2-ditetradec-7-enoyl-sn-glycerol 3-phosphate (rxn08085; conditional)
  requires: 1-acyl-sn-glycerol-3-phosphate acyltransferase (EC 2.3.1.51)
CTP + 1,2-ditetradec-7-enoyl-sn-glycerol 3-phosphate <=> PPi + CDP-1,2-ditetradec-7-enoylglycerol (rxn08308; conditional)
  requires: Phosphatidate cytidylyltransferase (EC 2.7.7.41)
Glycerol-3-phosphate + CDP-1,2-ditetradec-7-enoylglycerol <=> CMP + Phosphatidylglycerophosphate ditetradec-7-enoyl (rxn09110; conditional)
  requires: CDP-diacylglycerol--glycerol-3-phosphate 3-phosphatidyltransferase (EC 2.7.8.5)
H+ + Palmitoyl-ACP + 1-hexadecanoyl-sn-glycerol 3-phosphate => ACP + 1,2-dihexadecanoyl-sn-glycerol 3-phosphate (rxn08086; conditional)
  requires: 1-acyl-sn-glycerol-3-phosphate acyltransferase (EC 2.3.1.51)
CTP + 1,2-dihexadecanoyl-sn-glycerol 3-phosphate <=> PPi + CDP-1,2-dihexadecanoylglycerol (rxn08309; conditional)
  requires: Phosphatidate cytidylyltransferase (EC 2.7.7.41)
Glycerol-3-phosphate + CDP-1,2-dihexadecanoylglycerol <=> CMP + Phosphatidylglycerophosphate dihexadecanoyl (rxn09111; conditional)
  requires: CDP-diacylglycerol--glycerol-3-phosphate 3-phosphatidyltransferase (EC 2.7.8.5)
H+ + Hexadecenoyl-ACP + 1-hexadec-9-enoyl-sn-glycerol 3-phosphate => ACP + 1,2-dihexadec-9-enoyl-sn-glycerol 3-phosphate (rxn08087; conditional)
  requires: 1-acyl-sn-glycerol-3-phosphate acyltransferase (EC 2.3.1.51)
CTP + 1,2-dihexadec-9-enoyl-sn-glycerol 3-phosphate <=> PPi + CDP-1,2-dihexadec-9-enoylglycerol (rxn08310; conditional)
  requires: Phosphatidate cytidylyltransferase (EC 2.7.7.41)
Glycerol-3-phosphate + CDP-1,2-dihexadec-9-enoylglycerol <=> CMP + Phosphatidylglycerophosphate dihexadec-9-enoyl (rxn09112; conditional)
  requires: CDP-diacylglycerol--glycerol-3-phosphate 3-phosphatidyltransferase (EC 2.7.8.5)
2 H+ + Octadecanoyl-ACP + 1-octadecanoyl-sn-glycerol 3-phosphate => ACP + 1,2-dioctadecanoyl-sn-glycerol 3-phosphate (rxn08088; conditional)
  requires: 1-acyl-sn-glycerol-3-phosphate acyltransferase (EC 2.3.1.51)
H+ + Octadecenoyl-ACP + 1-octadec-11-enoyl-sn-glycerol 3-phosphate => ACP + 1,2-dioctadec-11-enoyl-sn-glycerol 3-phosphate (rxn08089; conditional)
  requires: 1-acyl-sn-glycerol-3-phosphate acyltransferase (EC 2.3.1.51)
CTP + 1,2-dioctadec-11-enoyl-sn-glycerol 3-phosphate <=> PPi + CDP-1,2-dioctadec-11-enoylglycerol (rxn08312; conditional)
  requires: Phosphatidate cytidylyltransferase (EC 2.7.7.41)
Glycerol-3-phosphate + CDP-1,2-dioctadec-11-enoylglycerol <=> CMP + Phosphatidylglycerophosphate dioctadec-11-enoyl (rxn09114; conditional)
  requires: CDP-diacylglycerol--glycerol-3-phosphate 3-phosphatidyltransferase (EC 2.7.8.5)
ADP-L-glycero-D-manno-heptose + heptosyl-kdo2-lipidA <=> ADP + H+ + heptosyl-heptosyl-kdo2-lipidA (rxn08711; conditional)
  requires: ADP-heptose--lipooligosaccharide heptosyltransferase II (EC 2.4.1.-)
L-Lactate + Ubiquinone-8 => Pyruvate + Ubiquinol-8 (rxn08792; conditional)
  requires: L-lactate dehydrogenase (EC 1.1.1.27)
H2O + Cystathionine => NH3 + Pyruvate + Homocysteine (rxn00950; conditional)
  requires: Cystathionine beta-lyase (EC 4.4.1.8) OR Cystathionine beta-lyase, type II (EC 4.4.1.8)
L-Lactate + Menaquinone 8 => Pyruvate + Menaquinol 8 (rxn08793; conditional)
  requires: L-lactate dehydrogenase (EC 1.1.1.27)
Fumarate + Menaquinol 8 <=> Succinate + Menaquinone 8 (rxn08527; conditional)
  requires: Succinate dehydrogenase flavoprotein subunit (EC 1.3.99.1) OR (Fumarate reductase flavoprotein subunit (EC 1.3.99.1) AND Fumarate reductase subunit D AND Succinate dehydrogenase hydrophobic membrane anchor protein AND Succinate dehydrogenase cytochrome b558 subunit AND Succinate dehydrogenase cytochrome b-556 subunit AND Fumarate reductase subunit C) OR (Succinate dehydrogenase flavoprotein subunit (EC 1.3.99.1) AND Succinate dehydrogenase iron-sulfur protein (EC 1.3.99.1))
Succinate + Ubiquinone-8 <=> Fumarate + Ubiquinol-8 (rxn09272; conditional)
  requires: Succinate dehydrogenase flavoprotein subunit (EC 1.3.99.1) OR (Fumarate reductase flavoprotein subunit (EC 1.3.99.1) AND Fumarate reductase subunit D AND Succinate dehydrogenase hydrophobic membrane anchor protein AND Succinate dehydrogenase cytochrome b558 subunit AND Succinate dehydrogenase cytochrome b-556 subunit AND Fumarate reductase subunit C) OR (Succinate dehydrogenase flavoprotein subunit (EC 1.3.99.1) AND Succinate dehydrogenase iron-sulfur protein (EC 1.3.99.1))
Acetyl-CoA + dTDP-4-amino-4,6-dideoxy-D-glucose => CoA + H+ + dTDP-4-acetamido-4,6-dideoxy-D-galactose (rxn09289; conditional)
  requires: Lipopolysaccharide biosynthesis protein RffC
H2O2 + trdrd => 2 H2O + trdox (rxn09296; conditional)
  requires: Thioredoxin
dATP + GMP <=> GDP + dADP (rxn09562; conditional)
  requires: Guanylate kinase (EC 2.7.4.8)
3 H2O + Arabinan => 3 L-Arabinose (rxn09988; conditional)
  requires: Alpha-N-arabinofuranosidase (EC 3.2.1.55) OR Alpha-N-arabinofuranosidase 2 (EC 3.2.1.55)
H2O [inside] + ATP [inside] + L-Arabinose [outside] => ADP [inside] + Phosphate [inside] + H+ [inside] + L-Arabinose [inside] (rxn05173; conditional)
  requires: (Multiple sugar ABC transporter, substrate-binding protein AND Multiple sugar ABC transporter, membrane-spanning permease protein MsmF AND Multiple sugar ABC transporter, membrane-spanning permease protein MsmG) OR Multiple sugar ABC transporter, ATP-binding protein OR L-arabinose-binding periplasmic protein precursor AraF (TC 3.A.1.2.2) OR L-arabinose transport ATP-binding protein AraG (TC 3.A.1.2.2) OR (Alpha-arabinosides ABC transport system, permease protein AraN AND Alpha-arabinosides ABC transport system, permease protein 1 AND Alpha-arabinosides ABC transport system, permease protein 2) OR L-arabinose transport system permease protein (TC 3.A.1.2.2)
H+ [outside] + L-Arabinose [outside] <=> H+ [inside] + L-Arabinose [inside] (rxn05500; conditional)
  requires: Arabinose-proton symporter
H2O + AIR <=> 0.5 O2 + Phosphate + H+ + Glycolaldehyde + Toxopyrimidine (rxn09997; conditional)
  requires: Hydroxymethylpyrimidine phosphate synthase ThiC
AMP + Triphosphate <=> ADP + PPi (rxn10052; conditional)
  requires: Adenylate kinase (EC 2.7.4.3)
NAD + TTP <=> NADP + H+ + dTDP (rxn10060; conditional)
  requires: NAD kinase (EC 2.7.1.23)
FADH2 + Ubiquinone-8 => FAD + Ubiquinol-8 (rxn10126; conditional)
  requires: (Succinate dehydrogenase flavoprotein subunit (EC 1.3.99.1) AND Succinate dehydrogenase iron-sulfur protein (EC 1.3.99.1)) OR Succinate dehydrogenase cytochrome b-556 subunit OR Succinate dehydrogenase cytochrome b558 subunit OR Succinate dehydrogenase hydrophobic membrane anchor protein
Prenol-45n teichoic acid-glucose substituted + Peptidoglycan polymer (n-1 subunits) <=> H+ + Undecaprenylphosphate + glycerol teichoic acid (n=45), linked, glucose substituted (rxn10195; conditional)
  requires: Teichoic acid export ATP-binding protein TagH (EC 3.6.3.40) AND Teichoic acid translocation permease protein TagG
UDP-N-acetylglucosamine + Undecaprenylphosphate <=> UMP + Undecaprenyl diphospho N-acetyl-glucosamine (rxn08040; conditional)
  requires: Undecaprenyl-phosphate N-acetylglucosaminyl 1-phosphate transferase (EC 2.7.8.-)
UDP-N-acetyl-D-mannosamine + Undecaprenyl diphospho N-acetyl-glucosamine <=> UDP + H+ + N-Acetyl-beta-D-mannosaminyl-1,4-N-acetyl-D- glucosaminyldiphosphoundecaprenol (rxn03852; conditional)
  requires: N-acetylmannosaminyltransferase (EC 2.4.1.187)
45 CDPglycerol + N-Acetyl-beta-D-mannosaminyl-1,4-N-acetyl-D- glucosaminyldiphosphoundecaprenol <=> 45 CMP + 45 H+ + Prenol-45n teichoic acid (rxn10192; conditional)
  requires: CDP-glycerol:poly(glycerophosphate) glycerophosphotransferase (EC 2.7.8.12) AND CDP-glycerol: N-acetyl-beta-D-mannosaminyl-1,4-N-acetyl-D-glucosaminyldiphosphoundecaprenyl glycerophosphotransferase
Prenol-45n teichoic acid + Peptidoglycan polymer (n-1 subunits) <=> H+ + Undecaprenylphosphate + glycerol teichoic acid (n=45), linked, unsubstituted (rxn10194; conditional)
  requires: Teichoic acid export ATP-binding protein TagH (EC 3.6.3.40) AND Teichoic acid translocation permease protein TagG
Prenol-45n teichoic acid-alanine substituted + Peptidoglycan polymer (n-1 subunits) <=> H+ + Undecaprenylphosphate + glycerol teichoic acid (n=45), linked, D-ala substituted (rxn10196; conditional)
  requires: Teichoic acid export ATP-binding protein TagH (EC 3.6.3.40) AND Teichoic acid translocation permease protein TagG